Organism: Homo sapiens
Source: Adhesome, mainclass

Members (42):
1. ADAM12, CD151, CD47, CEACAM1, ENG, ITGA1, ITGA10, ITGA11, ITGA2, ITGA3, ITGA4, ITGA5, ITGA6, ITGA8, ITGA9, ITGAD, ITGAE, ITGAL, ITGAM, ITGAV, ITGAX, ITGB1, ITGB2, ITGB3, ITGB4, ITGB5, ITGB6, ITGB7, ITGB8, KTN1, LAYN, LRP1, NRP1, NRP2, PLAUR, PVR, Q4LE35, SDC2, SDC4, SIRPA, SLC3A2, THY1

Category: Adhesion receptor